Organism: Homo sapiens
Source: CPAD, pathway

Members (7):
1. APC, DDX5, DKK1, IGFBP2, MACC1, NOTCH3, VWCE

Category: Beta-catenin signaling pathway